oxoglutarate
Organism: Homo sapiens
Source: HGNC, functional category of intercellular communication
Parent category: receptor

Members (1):
- OXGR1